# Palovarotene (JAN/USAN/INN)
KEGG drug D09365
Also called: Sohonos (TN)

[Properties]
- Formula: C27H30N2O2
- Exact mass: 414.2307
- Mol weight: 414.54

[Efficacy]
- Retinoic acid receptor gamma agonist

[Diseases]
- Fibrodysplasia ossificans progressiva

[Targets]
- NR1B3 (RARG)

[Metabolism]
- Enzyme: CYP3A4; CYP2C8, CYP2C19

[Class]
- Vitamin and mineral
- DG01604  Retinol derivative
- Metabolizing enzyme substrate
- DG02918  CYP2C8 substrate
- DG01639  CYP2C19 substrate
- DG01633  CYP3A/CYP3A4 substrate
- DG02913  CYP3A4 substrate

[Classification]
- Anatomical Therapeutic Chemical (ATC) classification > M MUSCULO-SKELETAL SYSTEM > M09 OTHER DRUGS FOR DISORDERS OF THE MUSCULO-SKELETAL SYSTEM > M09A OTHER DRUGS FOR DISORDERS OF THE MUSCULO-SKELETAL SYSTEM > M09AX Other drugs for disorders of the musculo-skeletal system > M09AX11 Palovarotene
- USP drug classification > Genetic, Enzyme, or Protein Disorder: Replacement, Modifiers, Treatment > Palovarotene
- Therapeutic category of drugs in Japan > 3  Agents affecting metabolism > 39  Other agents affecting metabolism > 399  Miscellaneous > 3999  Others
- Drug groups > Vitamin and mineral > DG01604  Retinol derivative
- Drug groups > Metabolizing enzyme substrate > DG02918  CYP2C8 substrate
- Drug groups > Metabolizing enzyme substrate > DG01639  CYP2C19 substrate
- Drug groups > Metabolizing enzyme substrate > DG01633  CYP3A/CYP3A4 substrate > DG02913  CYP3A4 substrate
- Target-based classification of drugs > Nuclear receptors > Thyroid hormone like receptors > Retinoic acid receptor (RAR) > NR1B3 (RARG)
- New drug approvals in the USA [br08319.html] > New molecular entities and new therapeutic biological products
- New drug approvals in Japan [br08318.html] > Drugs with new active ingredients
- New drug approvals in the USA, Europe and Japan [br08328.html] > Approval dates by FDA, EMA and PMDA
- Drug metabolizing enzymes and transporters [br08309.html] > Drug metabolizing enzymes

[Comment]
- Treatment of emphysema
- Prevention of heterotopic ossification in patients with fibrodysplasia (myositis) ossificans progressiva (FOP)
- Therapeutic category: 3999
- ATC code: M09AX11
- Product: D09365<JP/US>

[Cross-references]
- CAS: 410528-02-8
- PubChem: 96026045
- ChEBI: 188559
- LigandBox: D09365
